Pathway figure: The CWI signaling cascade
Paper: Roles of Different Signaling Pathways in Cryptococcus neoformans Virulence. Fawad Mahmood, et al. J Fungi (Basel). 2024 Nov;10(11). PMC11595439, F3
Candidate Homo sapiens genes, from OCR of the figure and alias matching: COIL, RHOT1, SP1, LRG1, ATF1, MBS1

Caption: Model of the CWI signaling cascade. The CWI signaling pathway and its impact on Cryptococcus morphological changes are currently being studied. In C. neoformans, the cell membrane acts as a sensor for environmental stress stimuli, although the specific stimuli are still unknown. It is similar to Mid2. In the S. cerevisiae fungus, a transmembrane CWI pathway receptor called CNAG_03308 is present, but its function in the CWI pathway is yet to be discovered. In C. neoformans, there are three homologs (Rom20, Rom2, and Rom21) that may activate small GTPases Rho1, Rho10, and Rho11, which then stimulate Pkc1, controlled by Ppg1 and Lgr1. In addition to the GTPases, DAG can also activate Pkc1. Pkc1 plays a crucial role in maintaining the CWI pathway and inducing morphological changes in C. neoformans. Several studies have highlighted the central role of Pkc1 in determining cryptococcal morphology, which contributes to cell wall integrity and influences morphological changes in C. neoformans to the CWI pathway. In addition, Pkcl phosphorylates the C. neoformans transcription factor Sp1, which is important for regulating the expression of C. neoformans virulence factors. Downstream of the pathway are transcription factors that maintain the integrity of the cell wall, as shown in the figure. In C. neoformans, some components of the CWI pathway are involved in morphological changes in C. neoformans cells during interactions with the host: the formation of capsules (red signals) and Titan cells (green signals). Cck1 cytokines also regulate the expression of the HOG pathway and link the CWI pathway to other cell wall integrality-related pathways, contributing to the morphological change of C. neoformans
